Curated chemical-gene interactions, Comparative Toxicogenomics Database
Organism: Homo sapiens

Interactions in context:
- the compound inhibits the reaction [[Ethanol co-treated with Lipopolysaccharides] results in increased expression of CASP1 mRNA] (PMID 28964808)
- the compound inhibits the reaction [Ethanol results in increased expression of CASP1 mRNA] (PMID 28964808)
- PRKAA1 protein promotes the reaction [the compound inhibits the reaction [Ethanol results in increased expression of CASP1 mRNA]] (PMID 28964808)
- the compound inhibits the reaction [[Ethanol co-treated with Lipopolysaccharides] results in increased expression of IL18 mRNA] (PMID 28964808)
- the compound inhibits the reaction [[Ethanol co-treated with Lipopolysaccharides] results in increased expression of IL18 protein] (PMID 28964808)
- the compound inhibits the reaction [Ethanol results in increased expression of IL18 mRNA] (PMID 28964808)
- PRKAA1 protein promotes the reaction [the compound inhibits the reaction [Ethanol results in increased expression of IL18 mRNA]] (PMID 28964808)
- the compound inhibits the reaction [[Ethanol co-treated with Lipopolysaccharides] results in decreased expression of IL1A mRNA] (PMID 28964808)
- the compound inhibits the reaction [[Ethanol co-treated with Lipopolysaccharides] results in increased cleavage of IL1B protein] (PMID 28964808)
- the compound inhibits the reaction [[Ethanol co-treated with Lipopolysaccharides] results in increased expression of IL1B mRNA] (PMID 28964808)
- the compound inhibits the reaction [Ethanol results in increased expression of IL1B mRNA] (PMID 28964808)
- PRKAA1 protein promotes the reaction [the compound inhibits the reaction [Ethanol results in increased expression of IL1B mRNA]] (PMID 28964808)
- the compound inhibits the reaction [[Ethanol co-treated with Lipopolysaccharides] results in increased expression of IL6 mRNA] (PMID 28964808)
- the compound inhibits the reaction [[Ethanol co-treated with Lipopolysaccharides] results in increased expression of IRAK4 mRNA] (PMID 28964808)
- the compound inhibits the reaction [[Ethanol co-treated with Lipopolysaccharides] results in increased expression of IRAK4 protein] (PMID 28964808)
- the compound inhibits the reaction [Ethanol results in increased expression of IRAK4 protein] (PMID 28964808)
- PRKAA1 protein promotes the reaction [the compound inhibits the reaction [Ethanol results in increased expression of IRAK4 protein]] (PMID 28964808)
- the compound inhibits the reaction [[Ethanol co-treated with Lipopolysaccharides] results in increased expression of NLRP3 protein] (PMID 28964808)
- PRKAA1 protein promotes the reaction [the compound inhibits the reaction [Ethanol results in increased expression of TNF mRNA]] (PMID 28964808)
- the compound inhibits the reaction [[Ethanol co-treated with Lipopolysaccharides] results in increased expression of TNF mRNA] (PMID 28964808)
- the compound inhibits the reaction [Ethanol results in increased expression of TNF mRNA] (PMID 28964808)

Effects on cell and tissue processes:
- the compound inhibits the reaction [[Ethanol co-treated with Lipopolysaccharides] results in decreased activation of protein kinase activity], in Hepatic Stellate Cells, Cell Line, Transformed (PMID 28964808)
- the compound inhibits the reaction [[[Ethanol co-treated with Lipopolysaccharides] results in decreased activation of protein kinase activity] which results in decreased AMP-activated protein kinase activity], in Hepatic Stellate Cells, Cell Line, Transformed (PMID 28964808)
- the compound inhibits the reaction [Ethanol results in decreased activation of protein kinase activity], in Hepatic Stellate Cells, Cell Line, Transformed (PMID 28964808)
- the compound inhibits the reaction [[Ethanol results in decreased activation of protein kinase activity] which results in decreased AMP-activated protein kinase activity], in Hepatic Stellate Cells, Cell Line, Transformed (PMID 28964808)

Compound: acanthoic acid (MeSH C099958)
